Recent advances and limitations of mTOR inhibitors in the treatment of cancer
Recent advances and limitations of mTOR inhibitors in the treatment of cancer. Eunus S. Ali, et al. Cancer Cell Int. 2022;22:284. PMC9476305, F5

The mTORC1/2 signaling pathway and its inhibitors in clinical trials

Candidate Homo sapiens genes, from OCR of the figure and alias matching: MTOR, PDK1, TSC1, TSC2, RHEB, PTEN, IGF1R, IRS1, EIF4E
